Phenylalanine, tyrosine and tryptophan biosynthesis
Source: KEGG, through Pathway Commons. Organism: Saccharomyces cerevisiae.
Linked maps: Acridone alkaloid biosynthesis; Aminoacyl-tRNA biosynthesis; Benzoxazinoid biosynthesis; Biosynthesis of siderophore group nonribosomal peptides; Carbon fixation in photosynthetic organisms; Folate biosynthesis; Indole alkaloid biosynthesis; Isoquinoline alkaloid biosynthesis; Phenylalanine metabolism; Phenylpropanoid biosynthesis; Puromycin biosynthesis; Tropane, piperidine and pyridine alkaloid biosynthesis; Tryptophan metabolism; Tyrosine metabolism; Ubiquinone and other terpenoid-quinone biosynthesis
Genes (2): TRP1, TRP3
Small molecules (27): (4-hydroxyphenyl)pyruvic acid; 1-(2-carboxyphenylamino)-1-deoxy-D-ribulose 5-phosphate; 2-oxoglutaric acid; 3-Dehydroquinate; 3-Dehydroshikimate; 7-phospho-2-dehydro-3-deoxy-D-arabino-heptonic acid; C04302; D-erythrose 4-phosphate; D-glyceraldehyde 3-phosphate; Indoleglycerol phosphate; L-Arogenate; L-alanine; L-glutamic acid; L-glutamine; L-phenylalanine; L-serine; L-tryptophan; L-tyrosine; Prephenate; ammonia; anthranilic acid; carbon dioxide; chorismic acid; phosphoenolpyruvic acid; phosphoric acid; pyruvic acid; shikimic acid
These relations were computed from reaction records, so a cited paper may support only one of the underlying steps.

Binary relations derived from the pathway's reactions:
- TRP1 catalyses a step that precedes the step catalysed by TRP3.
- TRP3 catalyses a step that precedes the step catalysed by TRP1.
- Each of L-glutamic acid, ammonia, chorismic acid, L-glutamine, Indoleglycerol phosphate, anthranilic acid, pyruvic acid is consumed under control of TRP3.
- 1-(2-carboxyphenylamino)-1-deoxy-D-ribulose 5-phosphate is consumed under control of TRP1, TRP3.
- C04302 is consumed under control of TRP1.
- (4-hydroxyphenyl)pyruvic acid is used to produce L-tyrosine, Prephenate, pyruvic acid.
- L-glutamic acid is used to produce L-glutamine, chorismic acid.
- shikimic acid is used to produce 3-Dehydroshikimate.
- ammonia is used to produce anthranilic acid, pyruvic acid.
- Prephenate is used to produce (4-hydroxyphenyl)pyruvic acid.
- Each of L-tryptophan, D-glyceraldehyde 3-phosphate is used to produce Indoleglycerol phosphate, L-serine.
- L-alanine is used to produce L-tyrosine, pyruvic acid.
- L-serine is used to produce D-glyceraldehyde 3-phosphate, L-tryptophan.
- Each of chorismic acid, L-glutamine is used to produce L-glutamic acid, anthranilic acid, pyruvic acid.
- L-Arogenate is used to produce L-phenylalanine.
- L-tyrosine is used to produce (4-hydroxyphenyl)pyruvic acid, L-alanine, L-glutamic acid.
- 3-Dehydroquinate is used to produce 3-Dehydroshikimate, 7-phospho-2-dehydro-3-deoxy-D-arabino-heptonic acid.
- 7-phospho-2-dehydro-3-deoxy-D-arabino-heptonic acid is used to produce 3-Dehydroquinate, D-erythrose 4-phosphate, phosphoenolpyruvic acid.
- Indoleglycerol phosphate is used to produce 1-(2-carboxyphenylamino)-1-deoxy-D-ribulose 5-phosphate, D-glyceraldehyde 3-phosphate, L-tryptophan.
- 1-(2-carboxyphenylamino)-1-deoxy-D-ribulose 5-phosphate is used to produce C04302, Indoleglycerol phosphate.
- anthranilic acid is used to produce L-glutamine, ammonia, chorismic acid.
- 2-oxoglutaric acid is used to produce (4-hydroxyphenyl)pyruvic acid, L-glutamic acid.
- 3-Dehydroshikimate is used to produce 3-Dehydroquinate, shikimic acid.
- pyruvic acid is used to produce (4-hydroxyphenyl)pyruvic acid, L-alanine, L-glutamine, ammonia, chorismic acid.
- Each of phosphoenolpyruvic acid, D-erythrose 4-phosphate is used to produce 7-phospho-2-dehydro-3-deoxy-D-arabino-heptonic acid.
- C04302 is used to produce 1-(2-carboxyphenylamino)-1-deoxy-D-ribulose 5-phosphate.
- TRP1 controls production of 1-(2-carboxyphenylamino)-1-deoxy-D-ribulose 5-phosphate, C04302.
- TRP3 controls production of 1-(2-carboxyphenylamino)-1-deoxy-D-ribulose 5-phosphate, Indoleglycerol phosphate, L-glutamic acid, L-glutamine, ammonia, anthranilic acid, chorismic acid, pyruvic acid.
- (4-hydroxyphenyl)pyruvic acid reacts with L-alanine, carbon dioxide.
- L-glutamic acid reacts with anthranilic acid, pyruvic acid.
- ammonia reacts with chorismic acid.
- Each of carbon dioxide, L-serine reacts with Indoleglycerol phosphate.
- L-tryptophan reacts with D-glyceraldehyde 3-phosphate.
- chorismic acid reacts with L-glutamine.
- L-tyrosine reacts with 2-oxoglutaric acid, pyruvic acid.
- Each of 3-Dehydroquinate, 7-phospho-2-dehydro-3-deoxy-D-arabino-heptonic acid reacts with phosphoric acid.
- phosphoric acid reacts with 3-Dehydroquinate.
- anthranilic acid reacts with pyruvic acid.
- phosphoenolpyruvic acid reacts with D-erythrose 4-phosphate.